MNXR159560: Butyryl-[acyl-carrier protein]:malonyl-[acyl-carrier-protein]C-acyltransferase (decarboxylating)

Reaction: 3 Oxohexanoyl acyl carrier protein + CO2 + acyl carrier protein = carboxyacetyl-[acyl-carrier protein] + Butyryl-ACP (n-C4:0ACP)
Not balanced or not checked.
Compounds:
- 3 Oxohexanoyl acyl carrier protein (MNXM1091925; biggM:3oxhACP)
- CO2 (MNXM13; chebi:16526), CO2, charge 0, SMILES O=C=O
- acyl carrier protein (named as in the source reaction)
- carboxyacetyl-[acyl-carrier protein] (MNXM731937; chebi:17330), C3H3O3S*, charge 0, SMILES [*]SC(=O)CC(=O)O
- Butyryl-ACP (n-C4:0ACP) (MNXM90458; biggM:butACP), C15H27N2O8PS*, charge -1, SMILES [*]OP(=O)([O-])OCC(C)(C)C(O)C(=O)NCCC(=O)NCCSC(=O)CCC

The same reaction in each source database:
- BiGG MCMAT2m (Butyryl-[acyl-carrier protein]:malonyl-[acyl-carrier-protein]C-acyltransferase (decarboxylating)): Acyl carrier protein + CO2 CO2 + 3 Oxohexanoyl acyl carrier protein C6H9O2X = H+ + Malonyl-[acyl-carrier protein] + Butyryl-ACP (n-C4:0ACP)
